MIBiG BGC0001861: bacillicin BAG2O

Organism: Bacillus cereus BAG2O-1 (NCBI taxon 1053176)
Biosynthetic class: ribosomal, RiPP (RiPP type Glycocin)
Locus: KB976528.1. Evidence linking the locus to the compound: Heterologous expression
Annotation: completeness partial, quality questionable.

Compounds
- bacillicin BAG2O: bioactivity: antibacterial; structure evidence: Mass spectrometry

Genes, in cluster order
- ICO_06762 (EOO99812.1): hypothetical protein
- ICO_06763 (EOO99813.1): hypothetical protein. predicted role: other
- ICO_06764 (EOO99814.1): hypothetical protein
- ICO_06765 (EOO99815.1): hypothetical protein
- ICO_06766 (EOO99816.1): hypothetical protein. predicted role: biosynthetic, additional; domains Glycos_transf_2
- ICO_06767 (EOO99817.1): hypothetical protein
- ICO_06768 (EOO99818.1): hypothetical protein. predicted role: transport; domains Peptidase_C39
- ICO_06769 (EOO99819.1): hypothetical protein. predicted role: biosynthetic; domains sublancin
- ICO_06770 (EOO99820.1): hypothetical protein

References: PMID 30183259